Picrotoxin
Danio rerio, Comparative Toxicogenomics Database, MeSH D010852

Effects on cell and tissue processes:
- alphaxalone inhibits the reaction [Picrotoxin results in increased chemosensory behavior] (PMID 29499247)
- Chlormethiazole inhibits the reaction [Picrotoxin results in increased chemosensory behavior] (PMID 29499247)
- Picrotoxin results in increased chemosensory behavior (PMID 29499247)
- Picrotoxin affects larval development, in Body Regions (PMID 31811871)
- Picrotoxin affects larval locomotory behavior (PMID 33483753)
- Diazepam inhibits the reaction [Picrotoxin affects locomotory behavior] (PMID 31811871)
- Midazolam inhibits the reaction [Picrotoxin affects locomotory behavior] (PMID 31811871)
- Picrotoxin affects locomotory behavior (PMID 31811871)
- Pregnanolone inhibits the reaction [Picrotoxin affects locomotory behavior] (PMID 31811871)
- alphaxalone inhibits the reaction [Picrotoxin results in increased positive regulation of locomotion involved in locomotory behavior] (PMID 29499247)
- Chlormethiazole inhibits the reaction [Picrotoxin results in increased positive regulation of locomotion involved in locomotory behavior] (PMID 29499247)
- Picrotoxin results in increased positive regulation of locomotion involved in locomotory behavior (PMID 29499247)
